SFXN1: innate immunity interactions
Curated in InnateDB. Organism: Homo sapiens.

RNF2 interacts with SFXN1 (physical association). anti bait coimmunoprecipitation, epithelial cell, prostate gland, PMID 24457600; affinity chromatography technology, PMID 24457600
SFXN1 interacts with ELAVL1 (physical association; SFXN1 rna). anti bait coimmunoprecipitation, epithelial cell, cervical cancer cell line, PMID 19322201
SUZ12 interacts with SFXN1 (physical association). anti bait coimmunoprecipitation, epithelial cell, prostate gland, PMID 24457600; affinity chromatography technology, PMID 24457600